Pathway figure: New and Emerging Targeted Therapies for Advanced Breast Cancer
Paper: New and Emerging Targeted Therapies for Advanced Breast Cancer. Kristie H. Lau, et al. Int J Mol Sci. 2022 Feb;23(4):2288. PMC8874375, F1

Caption: The PI3K/Akt/mTOR pathway and mechanisms of inhibition. RTK: receptor tyrosine kinase; PI3K: phosphoinositide 3-kinase; PI3Ki: PI3K inhibitor; PIP2: phosphatidylinositol-4,5-biphosphate; PIP3: phosphatidylinositol-3,4,5-triphosphate; PTEN: phosphatase and tensin homolog; Akt: protein kinase B; LKB1: liver kinase B1; AMPK: adenosine monophosphate-activated protein kinase; mTOR: mammalian target of rapamycin; mTORi: mTOR inhibitor.
